Curated chemical-gene interactions, Comparative Toxicogenomics Database
Organism: organism not stated

The compound results in decreased activity of protein:
- PTGS2 (PMID 15702813)

Compound: valdecoxib (MeSH C406224)
